Reaction: N-Acetyl-Gly-Lys (MNXM168460) + methanol (MNXM729799) = N-Acetyl-Gly-Lys methyl ester (MNXM168461) + H2O (WATER)
Not balanced or not checked.
Compounds:
- N-Acetyl-Gly-Lys (MNXM168460; sabiorkM:28844)
- methanol (MNXM729799; chebi:17790), CH4O, charge 0, SMILES [H]OC([H])([H])[H]
- N-Acetyl-Gly-Lys methyl ester (MNXM168461; sabiorkM:28845), C13H25N3O6, charge 0, SMILES CC(=O)O.COC(=O)[C@H](CCCCN)N=C(O)CN=C(C)O
- H2O (WATER; mnx:WATER), H2O, charge 0, SMILES [H]O[H]

The same reaction in each source database:
- SABIO-RK: H2O + N-Acetyl-Gly-Lys methyl ester = Methanol + N-Acetyl-Gly-Lys

Names: mannan-binding lectin-associated serine protease-2; complement subcomponent C1r; complement subcomponent C1s
EC numbers: 3.4.21.104 (mannan-binding lectin-associated serine protease-2); 3.4.21.41 (complement subcomponent C1r); 3.4.21.42 (complement subcomponent C1s)
Source identifiers: SABIO-RK 13480
MetaNetX MNXR132067
